Differentially expressed genes and metabolites at different levels of heat stress and KEGG pathway enrichment
Integrated Multi-Omics Analysis Reveals the Mechanisms of Intestinal Cell Injury Under Different Levels of Heat Stress. Yuchao Feng, et al. Int J Mol Sci. 2025 Jun;26(12). PMC12192742, F4

Differentially expressed genes and metabolites at different levels of heat stress and KEGG pathway enrichment. The numbers in the Venn diagram circles represent the number of differential pathways. The circle in the figure indicates metabolites, the box indicates genes, red represents upregulation of metabolites or genes, green represents downregulation of metabolites or genes, and blue represents upregulation or downregulation of metabolites or genes in the KEGG pathway model
